Pathway figure: AB and Tau Regulate Microglia Metabolism via Exosomes in Alzheimer’s Disease
Paper: Aβ and Tau Regulate Microglia Metabolism via Exosomes in Alzheimer’s Disease. Yuanxin Zhao, et al. Biomedicines. 2022 Aug;10(8):1800. PMC9332859, F1

Caption: Pathological Aβ and tau formation in Alzheimer’s disease. (A) Cleavage sites for γ-secretase. (B) In the non-amyloidogenic pathway, APP gets chopped up by α-secretase and γ-secretase, which is called the nonamyloidogenic pathway, resulting in extracellular products called sAPPα and secreted fragment called P3, which are soluble, and leaves the membrane-bound APP intracellular domain (AICD). (C) In the amyloidogenic pathway, APP is first cleaved by β-secretase instead followed by the processing by γ-secretase, producing the secreted extracellular products called sAPPβ and Aβ40/Aβ42, and the same membrane-bound AICD. (D) Microtubules are strong cylindrical polymers that provide structural support to neurons. Tau is the major microtubule-associated protein in neurons and it stabilizes microtubule architecture. Under pathological conditions, tau becomes hyperphosphorylated and detaches from microtubules. Phosphorylated tau then aggregates to form paired helical filaments (PHFs) and NFTs.
